MetaCyc pathway: Rapoport-Luebering glycolytic shunt

3 reactions in ModelSEED biochemistry, ordered through shared intermediates.

1. rxn01216 | 3-phospho-D-glycerate 1,2-phosphomutase | 1,3-Bisphospho-D-glycerate => H+ + DPG | EC 5.4.2.1, 5.4.2.4; dG'0 -7.6 +/- 1.5 kcal/mol (dGPredictor)
2. rxn16373 | 2,3-bisphospho-D-glycerate 3-phosphohydrolase | H2O + DPG <=> Phosphate + 2-Phospho-D-glycerate | EC 3.1.3.80; dG'0 -3.5 +/- 1.5 kcal/mol (dGPredictor)
3. rxn40975 | unnamed reaction | DPG + Protein-Histidines <=> H+ + 3-Phosphoglycerate + PTSH-PHOSPHORYLATED

Classes: Metabolic Regulator Biosynthesis